Organism: Mus musculus

Receptors in cell-cell communication lists:
Marco (Macrophage receptor MARCO): listed by Baccin 2020, Cain 2020, LIANA mouse consensus, NicheNet v1, OmniPath ligrecextra, Skelly 2018, Yuzwa 2016; predicted; Cytokine; secreted ligand; curators' verdict: not expressed; PMID 12847263
Notch3 (Neurogenic locus notch homolog protein 3): listed by LIANA mouse consensus, NicheNet v1; predicted
Fgfr4 (Fibroblast growth factor receptor 4): listed by NicheNet v1; predicted

Ligand: Scgb3a1
Protein name: Secretoglobin family 3A member 1